Pentose phosphate pathway in Gloeobacter violaceus (strain ATCC 29082 / PCC 7421)

Class: Carbohydrate degradation

Sub-pathway: D-ribose 5-phosphate from D-ribulose 5-phosphate (non-oxidative stage)
Step 1 of 1: Ribose-5-phosphate isomerase A, gene rpiA (gll0030), UniProt Q7NPM5, EC 5.3.1.6
  aldehydo-D-ribose 5-phosphate = D-ribulose 5-phosphate [RHEA:14657]
  Function: Catalyzes the reversible conversion of ribose-5-phosphate to ribulose 5-phosphate.
  Evidence for the pathway: by sequence model

Sub-pathway: D-glyceraldehyde 3-phosphate and beta-D-fructose 6-phosphate from D-ribose 5-phosphate and D-xylulose 5-phosphate (non-oxidative stage)
Step 2 of 3: Transaldolase, gene tal (gll1597), UniProt Q7NK81, EC 2.2.1.2
  D-sedoheptulose 7-phosphate + D-glyceraldehyde 3-phosphate = D-erythrose 4-phosphate + beta-D-fructose 6-phosphate [RHEA:17053]
  Location: Cytoplasm
  Function: Transaldolase involved in the non-oxidative phase in the pentose phosphate pathway. Catalyzes the reversible conversion of sedoheptulose-7-phosphate and D-glyceraldehyde 3-phosphate into erythrose-4-phosphate and beta-D-fructose 6-phosphate. Transaldolase is important for the balance of metabolites in the pentose-phosphate pathway.
  Evidence for the pathway: by sequence model
